MNXR155640: Diacylglycerol kinase(18:1(9Z)/18:1(9Z))

Reaction: 1,2-Diacyl-sn-glycerol (dioctadec-9-enoyl, n-C18 1) (MNXM147348) + ATP (MNXM3) = 1,2-dioctadec-9-enoyl-sn-glycerol 3-phosphate (MNXM147355) + ADP (MNXM40333)
Not balanced or not checked.

The same reaction in each source database:
- BiGG DAGK_OLE_OLE_c (Diacylglycerol kinase(18:1(9Z)/18:1(9Z))): ADP C10H12N5O10P2 + H+ + 1,2-dioctadec-9-enoyl-sn-glycerol 3-phosphate = ATP C10H12N5O13P3 + 1,2-Diacyl-sn-glycerol (dioctadec-9-enoyl, n-C18 1)
